Pancrelipase (JAN/USP)
KEGG drug D05349
Also called: Cotazym (TN); Creon (TN); Pancrease (TN); Zenpep (TN)

## Efficacy
  Digestant adjunct (enzyme)

## Diseases
  Cystic fibrosis
  Chronic pancreatitis

## Classification
  USP drug classification > Genetic, Enzyme, or Protein Disorder: Replacement, Modifiers, Treatment > Pancrelipase
  Therapeutic category of drugs in Japan > 2  Agents affecting individual organs > 23  Digestive organ agents > 233  Stomachics and digestives > 2331  Digestive enzymes
  New drug approvals in Japan [br08318.html] > Drugs with new active ingredients

## Comment
  Therapeutic category: 2331
  Product: D05349<JP/US>

## Cross-references
  CAS: 53608-75-6
  PubChem: 47207034
